EC 3.4.21.19, glutamyl endopeptidase (SABIO-RK enzyme)
Other names: V8 proteinase; endoproteinase Glu-C; staphylococcal serine proteinase
Class: Hydrolases > Acting on peptide bonds (peptide hydrolases) > Serine endopeptidases

Reactions measured:
- H2O + Succinyl-Ala-Ala-Pro-Glu-p-nitroanilide <-> 4-Nitroaniline + Succinyl-Ala-Ala-Pro-Glu